Organism: Limosilactobacillus reuteri subsp. reuteri (strain JCM 1112) (Lactobacillus reuteri)

Member: Galactokinase, gene galK (LAR_1662), UniProt B2G9P6, EC 2.7.1.6
  alpha-D-galactose + ATP = alpha-D-galactose 1-phosphate + ADP + H(+) [RHEA:13553]
  Location: Cytoplasm
  Evidence for the pathway: by sequence model

Pathway: galactose metabolism (carbohydrate metabolism) in Limosilactobacillus reuteri subsp. reuteri (strain JCM 1112) (Lactobacillus reuteri).
